EC 2.4.1.269: mannosylglycerate synthase (BRENDA)
Synonyms: MGS
MetaCyc pathways: mannosylglycerate biosynthesis II

Martins, L.O.; Empadinhas, N.; Marugg, J.D.; Miguel, C.; Ferreira, C.; Da Costa, M.S.; Santos, H. Biosynthesis of mannosylglycerate in the thermophilic bacterium Rhodothermus marinus. Biochemical and genetic characterization of a mannosylglycerate synthase (1999), J. Biol. Chem., 274, 35407-35414.
Organisms: Rhodothermus marinus
Protein: mgs (Q9RFR0)
Natural substrates and products: GDP-mannose + D-glycerate -> 2-O-(alpha-D-mannopyranosyl)-D-glycerate + GDP (Rhodothermus marinus possesses two enzymatic systems for the synthesis of mannosylglycerate. The first one is a single-step pathway in which mannosylglycerate synthase catalyses the synthesis of 2-O-(alpha-D-mannopyranosyl)-D-glycerate in one-step from GDP-mannose and D-glycerate. The second system is a two-step pathway in which mannosyl-3-phosphoglycerate synthase (EC 2.4.1.217) catalyses the conversion of GDP-mannose and 3-phospho-D-glycerate into 2-O-(alpha-D-mannopyranosyl)-3-phospho-D-glycerate, which is then converted to 2-O-(alpha-D-mannopyranosyl)-D-glycerate by mannosyl-3-phosphoglycerate phosphatase (EC 3.1.3.70))
Substrates and products: GDP-mannose + D-glycerate => 2-O-(alpha-D-mannopyranosyl)-D-glycerate + GDP (the enzyme is specific for GDP-mannose and D-glycerate. The enzyme shows no activity for the reverse reaction. No activity with: ADP-mannose, UDP-mannose (less than 3% of that of GDP mannose), GDP-glucose, UDP-glucose, ADP-glucose, mannose 1-phosphate, and mannose 6-phosphate as sugar donors, and L-glycerate, glycerol 3-phosphate, glucose 6-phosphate, glucose 1-phosphate and D-3-phosphoglycerate as sugar acceptors)
Metals and ions: Mg2+ (addition of Mg2+ is required for maximal activity. The activity of mannosylglycerate synthase is 2.5-fold lower in the absence of this divalent cation); NaCl and KCl, in the concentration range of 50-500 mM, have no effect on the enzyme activity
KM: 0.2 mM for GDP-mannose (pH 7.6, 90°C, recombinant enzyme); 0.3 mM for GDP-mannose (pH 7.6, 90°C, native enzyme); 0.6 mM for D-glycerate (pH 7.6, 90°C, native enzyme); 0.9 mM for D-glycerate (pH 7.6, 90°C, recombinant enzyme)
Specific activity: 70 µmol/min/mg (pH 7.6, 90°C)
Subunits: x * 45000, SDS-PAGE; x * 46125, calculated from sequence
Molecular weight: 45000 Da (x * 45000, SDS-PAGE); 46125 Da (x * 46125, calculated from sequence); 122000 Da (gel filtration)
pH optimum: 5.5-7 (activity remains nearly constant between pH 5.5 and 7.0)
Temperature optimum: 85-90 °C (native and recombinant enzyme)
Temperature range: 75-95 °C (75°C: native enzyme shows about 70% of maximal activity, recombinant enzyme shows about 40% of maximal activity, 95°C: native enzyme shows about 60% of maximal activity, recombinant enzyme shows about 70% of maximal activity)
pI: 4.8 (isoelectric focusing)
Thermal stability: thermostability is not improved by Ca2+ (5 mM), nor is it enhanced under anaerobic conditions. The properties of the native and recombinant enzyme are similar, but the recombinant form is less thermostable; 65 °C (half-life: 170 min); 90 °C (half-life: 30 min for the native enzyme, 17 min for the recombinant enzyme)
Cloning: expression in Escherichia coli

Flint, J.; Taylor, E.; Yang, M.; Bolam, D.N.; Tailford, L.E.; Martinez-Fleites, C.; Dodson, E.J.; Davis, B.G.; Gilbert, H.J.; Davies, G.J. Structural dissection and high-throughput screening of mannosylglycerate synthase (2005), Nat. Struct. Mol. Biol., 12, 608-614.
Organisms: Rhodothermus marinus
Natural substrates and products: GDP-alpha-D-glucose + D-glycerate -> 2-O-(alpha-D-glucopyranosyl)-D-glycerate + GDP (the enzyme catalyzes the formation of the stress protectant 2-O-alpha-D-mannosyl glycerate)
Substrates and products: GDP-alpha-D-glucose + D-glycerate -> 2-O-(alpha-D-glucopyranosyl)-D-glycerate + GDP (at 37°C mannosylglycerate synthase shows donor flexibility and can use alpha-GDP-D-Man, alpha-GDP-D-Glc, beta-GDP-L-fucose, alpha-UDP-D-Man and alpha-UDP-D-Glc, but not Man-1-P, as substrates. The kcat/KM-value for GDP-glucose is 2.5fold lower than the value for GDP-mannose at 25°C. The kcat/KM-value for GDP-glucose is 8.6fold lower than the value for GDP-mannose at 65°C); GDP-mannose + D-glycerate -> 2-O-(alpha-D-mannopyranosyl)-D-glycerate + GDP (at 37°C mannosylglycerate synthase shows donor flexibility and can use alpha-GDP-D-Man, alpha-GDP-D-Glc, beta-GDP-L-fucose, alpha-UDP-D-Man and alpha-UDP-D-Glc, but not Man-1-P, as substrates. The kcat/KM-value for GDP-glucose is 2.5fold lower than the value for GDP-mannose at 25°C. The kcat/KM-value for GDP-glucose is 8.6fold lower than the value for GDP-mannose at 65°C); GDP-mannose + D-lactate -> ? (the kcat/KM-value for D-lactate is 70fold lower than the value for D-glycerate at 25°C); GDP-mannose + glycolic acid -> ? (the kcat/KM-value for glycolic acid is 70fold lower than the value for glycolic acid at 25°C)
Metals and ions: Mg2+ (absolute requirement for divalent metal ions. 200 mM of Mg2+, Ca2+, Mn2+, Ni2+ and Co2+ giving relative rates of 1.0, 0.6, 0.33, 0.16 and 0.15, respectively)
Inhibitors (-): EDTA
KM: 21.3 mM for D-lactate (pH 7.8, 25°C, cosubstrate: GDP-mannose); 23.7 mM for glycolic acid (pH 7.8, 25°C, cosubstrate: GDP-mannose); 81.2 mM for GDP-mannose (pH 7.8, 25°C, cosubstrate: D-glycerate); 89.4 mM for GDP-mannose (pH 7.8, 65°C, cosubstrate: D-glycerate); 96.5 mM for D-glycerate (pH 7.8, 65°C, cosubstrate: GDP-mannose); 121.9 mM for D-glycerate (pH 7.8, 25°C, cosubstrate: GDP-mannose); 124.9 mM for GDP-glucose (pH 7.8, 25°C, cosubstrate: D-glycerate); 138.6 mM for GDP-glucose (pH 7.8, 25°C, cosubstrate: D-glycerate)
kcat: 0.0026 s-1 for D-lactate (pH 7.8, 25°C, cosubstrate: GDP-mannose); 0.0052 s-1 for glycolic acid (pH 7.8, 25°C, cosubstrate: GDP-mannose); 0.63 s-1 for GDP-glucose (pH 7.8, 25°C, cosubstrate: D-glycerate); 1.02 s-1 for GDP-mannose (pH 7.8, 25°C, cosubstrate: D-glycerate); 1.02 s-1 for D-glycerate (pH 7.8, 25°C, cosubstrate: GDP-mannose); 1.1 s-1 for GDP-glucose (pH 7.8, 25°C, cosubstrate: D-glycerate); 6.1 s-1 for GDP-mannose (pH 7.8, 65°C, cosubstrate: D-glycerate); 6.5 s-1 for D-glycerate (pH 7.8, 65°C, cosubstrate: GDP-mannose)
Variants: D100A (inactive mutant enzyme); D102A (inactive mutant enzyme); H217A (inactive mutant enzyme); R131A (inactive mutant enzyme)
pH optimum: 7.8 (assay at)
Temperature optimum: 25 °C (assay at)
Crystal structure: hanging-drop method
Names used: MGS

Nielsen, M.M.; Suits, M.D.; Yang, M.; Barry, C.S.; Martinez-Fleites, C.; Tailford, L.E.; Flint, J.E.; Dumon, C.; Davis, B.G.; Gilbert, H.J.; Davies, G.J. Substrate and metal ion promiscuity in mannosylglycerate synthase (2011), J. Biol. Chem., 286, 15155-15164.
Organisms: Rhodothermus marinus
Protein: mgs (Q9RFR0) (GT78 glycosyltransferase)
Substrates and products: GDP-mannose + D-glycerate -> 2-O-(alpha-D-mannopyranosyl)-D-glycerate + GDP; GDP-mannose + D-lactate -> ?
Metals and ions: Ca2+ (may partially substitute for Mg2+); Mg2+ (required); Mn2+ (may partially substitute for Mg2+)
KM: 0.00031 mM for GDP-mannose (mutant T139A, pH 7.0, 23°C, presence of Mn2+); 0.001 mM for GDP-mannose (mutant Q66A, pH 7.0, 23°C, presence of Mn2+); 0.001 mM for GDP-mannose (mutant R73A, pH 7.0, 23°C, presence of Mn2+); 0.0014 mM for D-glycerate (mutant K9A, pH 7.0, 23°C, presence of Mn2+); 0.0017 mM for GDP-mannose (mutant K9A, pH 7.0, 23°C, presence of Mn2+); 0.0022 mM for D-glycerate (wild-type, pH 7.0, 23°C, presence of Mn2+); 0.0022 mM for D-lactate (wild-type, pH 7.0, 23°C, presence of Mn2+); 0.0027 mM for GDP-mannose (mutant Y37A, pH 7.0, 23°C, presence of Mn2+); 0.0028 mM for GDP-mannose (mutant M229A, pH 7.0, 23°C, presence of Mn2+); 0.0028 mM for GDP-mannose (mutant W189A, pH 7.0, 23°C, presence of Mn2+); 0.0029 mM for GDP-mannose (mutant Y220A, pH 7.0, 23°C, presence of Mn2+); 0.0031 mM for GDP-mannose (wild-type, pH 7.0, 23°C, presence of Mn2+); 0.0038 mM for D-glycerate (mutant R73A, pH 7.0, 23°C, presence of Mn2+); 0.0041 mM for GDP-mannose (mutant R73G, pH 7.0, 23°C, presence of Mn2+); 0.0041 mM for D-glycerate (mutant R73G, pH 7.0, 23°C, presence of Mn2+); 0.0058 mM for D-glycerate (mutant R218A, pH 7.0, 23°C, presence of Mn2+); 0.0063 mM for GDP-mannose (mutant D135A, pH 7.0, 23°C, presence of Mn2+); 0.0065 mM for GDP-mannose (mutant Y220F, pH 7.0, 23°C, presence of Mn2+); 0.0078 mM for D-glycerate (mutant M229A, pH 7.0, 23°C, presence of Mn2+); 0.0096 mM for GDP-mannose (mutant E166A, pH 7.0, 23°C, presence of Mn2+); 0.011 mM for GDP-mannose (mutant K76A, pH 7.0, 23°C, presence of Mn2+); 0.012 mM for GDP-mannose (mutant H217A, pH 7.0, 23°C, presence of Mn2+); 0.015 mM for D-glycerate (mutant W189A, pH 7.0, 23°C, presence of Mn2+); 0.017 mM for D-glycerate (mutant Y37A, pH 7.0, 23°C, presence of Mn2+); 0.03 mM for D-glycerate (mutant K76A, pH 7.0, 23°C, presence of Mn2+); 0.032 mM for D-glycerate (mutant E166A, pH 7.0, 23°C, presence of Mn2+); 0.033 mM for GDP-mannose (mutant R218A, pH 7.0, 23°C, presence of Mn2+); 0.07 mM for D-glycerate (mutant Q66A, pH 7.0, 23°C, presence of Mn2+); 1.1 mM for D-glycerate (mutant Y220A, pH 7.0, 23°C, presence of Mn2+); 1.3 mM for D-glycerate (mutant D135A, pH 7.0, 23°C, presence of Mn2+); 1.9 mM for D-glycerate (mutant H217A, pH 7.0, 23°C, presence of Mn2+); 3.3 mM for D-glycerate (mutant T139A, pH 7.0, 23°C, presence of Mn2+); 3.8 mM for D-glycerate (mutant Y220F, pH 7.0, 23°C, presence of Mn2+)
kcat: 0.017 s-1 for D-glycerate (mutant T139A, pH 7.0, 23°C, presence of Mn2+); 0.017 s-1 for D-lactate (wild-type, pH 7.0, 23°C, presence of Mn2+); 0.018 s-1 for GDP-mannose (wild-type, pH 7.0, 23°C, presence of Mn2+); 0.023 s-1 for D-glycerate (mutant E166A, pH 7.0, 23°C, presence of Mn2+); 0.023 s-1 for D-glycerate (mutant Q66A, pH 7.0, 23°C, presence of Mn2+); 0.028 s-1 for GDP-mannose (mutant E166A, pH 7.0, 23°C, presence of Mn2+); 0.032 s-1 for D-glycerate (wild-type, pH 7.0, 23°C, presence of Mn2+); 0.037 s-1 for GDP-mannose (mutant Y220F, pH 7.0, 23°C, presence of Mn2+); 0.042 s-1 for GDP-mannose (mutant Y220A, pH 7.0, 23°C, presence of Mn2+); 0.045 s-1 for GDP-mannose (mutant D135A, pH 7.0, 23°C, presence of Mn2+); 0.047 s-1 for GDP-mannose (mutant R73A, pH 7.0, 23°C, presence of Mn2+); 0.055 s-1 for D-glycerate (mutant R73A, pH 7.0, 23°C, presence of Mn2+); 0.06 s-1 for GDP-mannose (mutant R73G, pH 7.0, 23°C, presence of Mn2+); 0.06 s-1 for D-glycerate (mutant R73G, pH 7.0, 23°C, presence of Mn2+); 0.065 s-1 for D-glycerate (mutant D135A, pH 7.0, 23°C, presence of Mn2+); 0.067 s-1 for GDP-mannose (mutant W189A, pH 7.0, 23°C, presence of Mn2+); 0.067 s-1 for D-glycerate (mutant Y220A, pH 7.0, 23°C, presence of Mn2+); 0.068 s-1 for GDP-mannose (mutant K76A, pH 7.0, 23°C, presence of Mn2+); 0.07 s-1 for D-glycerate (mutant Y220F, pH 7.0, 23°C, presence of Mn2+); 0.075 s-1 for D-glycerate (mutant K76A, pH 7.0, 23°C, presence of Mn2+); 0.077 s-1 for D-glycerate (mutant W189A, pH 7.0, 23°C, presence of Mn2+); 0.082 s-1 for GDP-mannose (mutant K9A, pH 7.0, 23°C, presence of Mn2+); 0.083 s-1 for D-glycerate (mutant H217A, pH 7.0, 23°C, presence of 3 mM Mg2+); 0.085 s-1 for GDP-mannose (mutant T139A, pH 7.0, 23°C, presence of Mn2+); 0.115 s-1 for D-glycerate (mutant K9A, pH 7.0, 23°C, presence of Mn2+); 0.127 s-1 for GDP-mannose (mutant M229A, pH 7.0, 23°C, presence of Mn2+); 0.135 s-1 for D-glycerate (mutant M229A, pH 7.0, 23°C, presence of Mn2+); 0.163 s-1 for GDP-mannose (mutant Y37A, pH 7.0, 23°C, presence of Mn2+); 0.183 s-1 for GDP-mannose (mutant R218A, pH 7.0, 23°C, presence of Mn2+); 0.183 s-1 for D-glycerate (mutant Y37A, pH 7.0, 23°C, presence of Mn2+); 0.25 s-1 for D-glycerate (mutant R218A, pH 7.0, 23°C, presence of Mn2+); 0.267 s-1 for D-glycerate (mutant H217A, pH 7.0, 23°C, presence of Mn2+); 0.483 s-1 for GDP-mannose (mutant H217A, pH 7.0, 23°C, presence of Mn2+); 0.6 s-1 for D-glycerate (wild-type, pH 7.0, 23°C, presence of 3 mM Ca2+); 0.967 s-1 for GDP-mannose (mutant Q66A, pH 7.0, 23°C, presence of Mn2+); 1.92 s-1 for D-glycerate (wild-type, pH 7.0, 23°C, presence of 3 mM Mg2+)
Variants: D102A (completely inactive in the presence of all metals tested); D135A (very high Km value for D-glycerate and a slight increase in kcat); D192A (inactive); E166A (15-fold increase in Km for glycerate); H217A (significant change in metal preference. Mutant is essentially inactive in the presence of Ca2+, whereas the kcat value is reduced 23-fold in the presence of Mg2+); K76A (3-4-fold increase in kcat coupled with an elevation in Km for D-glycerate and GDP-Man of 15- and 3-fold, respectively); K9A (significant increase in kcat, little effect on the Km value for GDP-Man); M229A (minor influence on catalytic performance); Q66A (substantial increases in kcat and Km for both the acceptor and donor substrates); R218A (significant increase in kcat and Km values for GDP-Man, only a modest influence on the Km value for the acceptor substrate); R73A (minor influence on catalytic performance); R73G (minor influence on catalytic performance); T139A (Km value for lactate above 100 mM, modest decrease in kcat but a 1500-fold increase in the Km values for D-glycerate); W189A (3- and 7-fold increase in kcat and Km for D-glycerate, compared with the wild-type enzyme, no influence on utilization of GDP-Man); Y220A (500-fold increase in Km for D-glycerate); Y220F (1500-fold increase in Km for D-glycerate); Y37A (significant increase in kcat, little effect on the Km value for GDP-Man)
Crystal structure: in complex with GDP-Man/Mg2+, GDP/Mg2+, GDP/Mn2+/malonate and lactate, to 2.42-2.9 A resolution. The guanine base of GDP is housed in a hydrophobic pocket between the side chains of Lys9 and Tyr37 on one face and the aliphatic portion of the side chain of Lys76 on the opposing face, with Gln66 accepting hydrogen bonds from the endocyclic N1 and exocyclic N2
Cloning: expression in Escherichia coli
Names used: MGS

Nobre, A.; Empadinhas, N.; Nobre, M.; Lourenco, E.; Maycock, C.; Ventura, M.; Mingote, A.; da Costa, M. The plant Selaginella moellendorffii possesses enzymes for synthesis and hydrolysis of the compatible solutes mannosylglycerate and glucosylglycerate (2012), Planta, 237, 891-901.
Organisms: Selaginella moellendorffii
Substrates and products: GDP-alpha-D-glucose + D-glycerate -> 2-O-(alpha-D-glucopyranosyl)-D-glycerate + GDP; GDP-mannose + D-glycerate -> 2-O-(alpha-D-mannopyranosyl)-D-glycerate + GDP; enzyme is able to efficiently synthesize mannosylglycerate and glucosylglycerate alike
Metals and ions: Mg2+ (maximum activity at 5 mM)
Inhibitors (-): Ca2+ (divalent cation inhibit in decreasing order: Sr2+, Ni2, Co2+, Ca2+, Mn2+, Zn2+); Co2+ (divalent cation inhibit in decreasing order: Sr2+, Ni2, Co2+, Ca2+, Mn2+, Zn2+); Mn2+ (divalent cation inhibit in decreasing order: Sr2+, Ni2, Co2+, Ca2+, Mn2+, Zn2+); Ni2+ (divalent cation inhibit in decreasing order: Sr2+, Ni2, Co2+, Ca2+, Mn2+, Zn2+); Sr2+ (divalent cation inhibit in decreasing order: Sr2+, Ni2, Co2+, Ca2+, Mn2+, Zn2+); Zn2+ (divalent cation inhibit in decreasing order: Sr2+, Ni2, Co2+, Ca2+, Mn2+, Zn2+)
KM: 0.2 mM for GDP-mannose (pH 8.0, 25°C); 0.6 mM for GDP-mannose (pH 8.0, 25°C); 1 mM for GDP-mannose (pH 8.0, 50°C); 1.2 mM for D-glycerate (cosubstrate GDP-mannose, pH 8.0, 25°C); 1.6 mM for D-glycerate (cosubstrate GDP-glucose, pH 8.0, 25°C); 2.4 mM for GDP-mannose (pH 8.0, 50°C); 3.4 mM for D-glycerate (cosubstrate GDP-glucose, pH 8.0, 50°C); 4.4 mM for D-glycerate (cosubstrate GDP-mannose, pH 8.0, 50°C)
Subunits: tetramer (4 * 47900, calculated)
Molecular weight: 47900 Da (4 * 47900, calculated); 217200 Da (gel filtration)
pH optimum: 8
Temperature optimum: 50 °C
Storage: 0°C, stable for more than 2 months
Cloning: expression in Escherichia coli
Names used: MGS